ATP:pyruvate 2-O-phosphotransferase
KEGG reaction R00200

[Equation]
ATP + Pyruvate <=> ADP + Phosphoenolpyruvate

[Compounds]
  ATP (C00002, C10H16N5O13P3)
  ADP (C00008, C10H15N5O10P2)
  Pyruvate (C00022, C3H4O3)
  Phosphoenolpyruvate (C00074, C3H5O6P)

[Substrate-product pairs]
  ATP / ADP (RC00002)
  Pyruvate / Phosphoenolpyruvate (RC00015)

[Pathways]
  Glycolysis / Gluconeogenesis (map00010)
  Pyruvate metabolism (map00620)
  Metabolic pathways (map01100)
  Biosynthesis of secondary metabolites (map01110)
  Microbial metabolism in diverse environments (map01120)
  Carbon metabolism (map01200)
  Biosynthesis of amino acids (map01230)

[Modules]
  Glycolysis (Embden-Meyerhof pathway), glucose => pyruvate (M00001)
  Glycolysis, core module involving three-carbon compounds (M00002)

[Enzymes]
  pyruvate kinase (EC 2.7.1.40)

[Orthologs]
  pyruvate kinase (PK, pyk, K00873): human PKM; budding yeast CDC19, PYK2; Arabidopsis PKp3, AT2G36580, AT3G04050, PKP-ALPHA, AT3G25960, AT3G49160, AT3G52990, AT3G55650, AT3G55810, AT4G26390, AT5G08570, PKP-BETA1, AT5G56350, AT5G63680; E. coli pykF, pykA
  pyruvate kinase isozymes R/L (PKLR, K12406): human PKLR

[Cross-references]
  RHEA: 18160
